Dual specificity phosphatase 1 (Dual specificity protein phosphatase 1, DUSP1, UniProt P28562)

Organism: Homo sapiens
EC: 3.1.3.16; 3.1.3.48

Regulation
[Mitogen-activated protein kinase kinase kinase 14:Mitogen-activated protein kinase kinase kinase 1] activates (+) [Dual specificity phosphatase 1:Inhibitor of nuclear factor kappa-B kinase subunit alpha:Elongator complex protein 1:Inhibitor of nuclear factor kappa-B kinase subunit beta:Inhibitor of nuclear factor kappa-B kinase]
[Dual specificity phosphatase 1:Inhibitor of nuclear factor kappa-B kinase subunit alpha:Elongator complex protein 1:Inhibitor of nuclear factor kappa-B kinase subunit beta:Inhibitor of nuclear factor kappa-B kinase] activates (+) [Nuclear factor NF-kappa-B p105 subunit:NF-kappa-B inhibitor alpha]

Function
Dual specificity phosphatase that dephosphorylates MAP kinase MAPK1/ERK2 on both 'Thr-183' and 'Tyr-185', regulating its activity during the meiotic cell cycle (By similarity).